Hemin transport system

Functional roles, each with the reactions it catalyses.

Similar to coproporphyrinogen III oxidase, oxygen-independent (EC 1.3.99.22)
  2 S-Adenosyl-L-methionine + CoproporphyrinogenIII <=> 2 CO2 + 2 L-Methionine + ProtoporphyrinogenIX + 2 5'-Deoxyadenosine (rxn04704)
Ferric hydroxamate ABC transporter (TC 3.A.1.14.3), ATP-binding protein FhuC
  H2O [inside] + ATP [inside] + Ferrichrome [outside] => ADP [inside] + Phosphate [inside] + H+ [inside] + Ferrichrome [inside] (rxn05188)
Iron compound ABC uptake transporter ATP-binding protein
  H2O [inside] + ATP [inside] + Ferrichrome [outside] => ADP [inside] + Phosphate [inside] + H+ [inside] + Ferrichrome [inside] (rxn05188)

Class: Virulence > Iron Scavenging Mechanisms